Proposed mechanistic pathways of mercury-induced toxicity to spermatozoa
Collapsed mitochondrial cristae in goat spermatozoa due to mercury result in lethality and compromised motility along with altered kinematic patterns. Bhawna Kushawaha, et al. Sci Rep. 2021;11:646. PMC7804962, F12

Proposed mechanistic pathways of mercury-induced toxicity to spermatozoa. Mercury-induced necrosis and death of spermatozoa seems to involve two independent pathways; mercury results in increase in levels of ROS and MDA and reduces total antioxidant capacity (TAC) and superoxide dismutase (SOD) activity and these ultimately result in decreased membrane intactness and cell death. Oxidative stress also results in lowered mitochondrial transmembrane potential (MTP) that may lead to increase in cAMP level and increased intracellular Ca++ release from spermatozoa that increase spontaneous acrosome reactions (AR) and reduction of capacitation which ultimately lead to reduction of sperm fertilizing ability. Altogether, mercury leads ROS-induced cell death via necrosis rather than apoptosis pathway. Necrosis seems to be the dominant signaling pathway in mercury-induced sperm death, and it may be due to major damage to ultra-structures of sperm cells.
